Curated chemical-gene interactions, Comparative Toxicogenomics Database
Organism: Mus musculus

The compound metabolite results in increased expression of mRNA:
- Cyp1a2, CYP2B1 (PMID 9397191)

The compound results in increased expression of mRNA:
- Cyp1a2, CYP2B1 (PMID 9397191)

Interactions in context:
- the compound inhibits the reaction [Phenobarbital results in increased activity of CYP2B1 protein] (PMID 9441723)

Effects on cell and tissue processes:
- the compound results in increased fat cell differentiation, in 3T3 Cells (PMID 24155963)

Compound: musk xylene (MeSH C031447)
